# 3-oxoacid CoA-transferase 1 (Succinyl-CoA:3-ketoacid-coenzyme A transferase, OXCT1, UniProt F1MTP3)

Organism: not recorded
EC: 2.8.3.5
Copies in the complex: 2

## Reactions catalysed
Acetoacetic acid + Succinyl-CoA <=> Succinic acid + Acetoacetyl-CoA

## Function
Key enzyme for ketone body catabolism. Transfers the CoA moiety from succinate to acetoacetate. Formation of the enzyme-CoA intermediate proceeds via an unstable anhydride species formed between the carboxylate groups of the enzyme and substrate.